Reaction: UDP + (Gal)3 (Glc)1 (GlcNAc)1 (LFuc)1 (Cer)1 = Type IIH glycolipid + UDP-alpha-D-galactose
Not balanced or not checked.
Compounds:
- UDP (MNXM1102128; chebi:58223), C9H11N2O12P2, charge -3, SMILES O=C1C=CN([C@@H]2O[C@H](COP(=O)([O-])OP(=O)([O-])[O-])[C@@H](O)[C@H]2O)C(=O)N1
- (Gal)3 (Glc)1 (GlcNAc)1 (LFuc)1 (Cer)1 (MNXM7938; biggM:galfuc12gal14acglcgalgluside_hs), C57H99N2O32*, charge 0, SMILES [*]C(=O)N[C@@H](CO[C@@H]1O[C@H](CO)[C@@H](O[C@@H]2O[C@H](CO)[C@H](O)[C@H](O[C@@H]3O[C@H](CO)[C@@H](O)[C@H](O[C@@H]4O[C@H](CO)[C@H](O)[C@H](O[C@H]5O[C@H](CO)[C@H](O)[C@H](O)[C@H]5O)[C@H]4O[C@@H]4O[C@@H](C)[C@@H](O)[C@@H](O)[C@@H]4O)[C@H]3NC(C)=O)[C@H]2O)[C@H](O)[C@H]1O)[C@H](O)/C=C/CCCCCCCCCCCCC
- Type IIH glycolipid (MNXM1104481; biggM:fuc12gal14acglcgalgluside_hs), C51H89N2O27*, charge 0, SMILES [*]C(=O)N[C@@H](CO[C@@H]1O[C@H](CO)[C@@H](O[C@@H]2O[C@H](CO)[C@H](O)[C@H](O[C@@H]3O[C@H](CO)[C@@H](O[C@@H]4O[C@H](CO)[C@H](O)[C@H](O)[C@H]4O[C@@H]4O[C@@H](C)[C@@H](O)[C@@H](O)[C@@H]4O)[C@H](O)[C@H]3NC(C)=O)[C@H]2O)[C@H](O)[C@H]1O)[C@H](O)/C=C/CCCCCCCCCCCCC
- UDP-alpha-D-galactose (MNXM1104754; chebi:66914), C15H22N2O17P2, charge -2, SMILES O=C1C=CN([C@@H]2O[C@H](COP(=O)([O-])OP(=O)([O-])O[C@H]3O[C@H](CO)[C@H](O)[C@H](O)[C@H]3O)[C@@H](O)[C@H]2O)C(=O)N1

The same reaction in each source database:
- BiGG: H+ + (Gal)3 (Glc)1 (GlcNAc)1 (LFuc)1 (Cer)1 + UDP C9H11N2O12P2 = UDPgalactose + Type IIH glycolipid

Names: ABO blood group (transferase A, alpha 1-3-N-acetylgalactosaminyltransferase; transferase B, alpha 1-3-galactosyltransferase)

Source identifiers: BiGG ABO3g
MetaNetX MNXR95172
